A KEGG ortholog group

[Functional classification]
- KEGG Orthology (KO) > Brite Hierarchies > Protein families: genetic information processing > Transcription machinery
- Transcription machinery > Eukaryotic type > RNA polymerase II system > Mediator complex > Middle

The ortholog described above: mediator of RNA polymerase II transcription subunit 5
KEGG ortholog K15147
Symbol: MED5, NUT1

[Genes in model organisms]
- Saccharomyces cerevisiae (budding yeast): NUT1

[References]
- Nair D et al. Mediator and TFIIH govern carboxyl-terminal domain-dependent transcription in yeast extracts. J Biol Chem 280:33739-48 (2005) doi:10.1074/jbc.M506067200
